MNXR122331: reaction in the MetaNetX namespace

Reaction: fagopyritol A1 (MNXM727037) + a D-galactoside (MNXM737971) = fagopyritol A2 (MNXM727039)
Not balanced or not checked.
Compounds:
- fagopyritol A1 (MNXM727037; chebi:156276), C12H22O11, charge 0, SMILES OC[C@H]1O[C@H](O[C@H]2[C@H](O)[C@@H](O)[C@@H](O)[C@H](O)[C@@H]2O)[C@H](O)[C@@H](O)[C@H]1O
- a D-galactoside (MNXM737971; metacycM:Galactosides), C6H11O6*, charge 0, SMILES [*]OC1O[C@H](CO)[C@H](O)[C@H](O)[C@H]1O
- fagopyritol A2 (MNXM727039; metacycM:CPD-8256), C18H32O16, charge 0, SMILES OC[C@H]1O[C@H](OC[C@H]2O[C@H](O[C@H]3[C@H](O)[C@@H](O)[C@@H](O)[C@H](O)[C@@H]3O)[C@H](O)[C@@H](O)[C@H]2O)[C@H](O)[C@@H](O)[C@H]1O

The same reaction in each source database:
- MetaCyc RXN-8439: fagopyritol A1 + a D-galactoside => fagopyritol A2
